FHL5: pathway-derived functional interactions
Reactome functional interaction network. Organism: Homo sapiens.

- FHL5 is acted on by [activation] XPO1.
- FHL5 is acted on by [expression control, same complex, shared input] CREM.
- FHL5 is functionally linked, without direction, to [same complex, shared input] KIF17.